A compound

[Properties]
- Formula: C2H3O2. K
- Exact mass: 97.9770
- Mol weight: 98.14

This compound is Potassium acetate.
KEGG compound C12554

[Comment]
- Same as: D01154

[Cross-references]
- CAS: 127-08-2
- PubChem: 582944
- ChEBI: 32029
- NIKKAJI: J2.516J
